Left side:
- a beta-D-Gal-(1->4)-beta-D-Glc-(1<->1)-Cer(d18:1(4E)) [β-D-galactosyl-(1→4)-β-D-glucosyl-(1↔1)-N-acylsphingosine]: CHEBI:17950; formula C31H56NO13R, charge 0; SMILES *C(=O)N[C@@H](CO[C@@H]1O[C@H](CO)[C@@H](O[C@@H]2O[C@H](CO)[C@H](O)[C@H](O)[C@H]2O)[C@H](O)[C@H]1O)[C@H](O)/C=C/CCCCCCCCCCCCC
- UDP-alpha-D-galactose [UDP-α-D-galactose(2−)]: CHEBI:66914; formula C15H22N2O17P2, charge -2; SMILES O=c1ccn([C@@H]2O[C@H](COP(=O)([O-])OP(=O)([O-])O[C@H]3O[C@H](CO)[C@H](O)[C@H](O)[C@H]3O)[C@@H](O)[C@H]2O)c(=O)[nH]1
Right side:
- an isogloboside iGb3Cer (d18:1(4E)) [α-D-Galp-(1→3)-β-D-Galp-(1→4)-β-D-Glcp-(1↔1')-Cer]: CHEBI:52570; formula C37H66NO18R, charge 0; SMILES *C(=O)N[C@@H](CO[C@@H]1O[C@H](CO)[C@@H](O[C@@H]2O[C@H](CO)[C@H](O)[C@H](O[C@H]3O[C@H](CO)[C@H](O)[C@H](O)[C@H]3O)[C@H]2O)[C@H](O)[C@H]1O)[C@H](O)/C=C/CCCCCCCCCCCCC
- UDP [UDP(3−)]: CHEBI:58223; formula C9H11N2O12P2, charge -3; SMILES O=c1ccn([C@@H]2O[C@H](COP(=O)([O-])OP(=O)([O-])[O-])[C@@H](O)[C@H]2O)c(=O)[nH]1
- H(+) [hydron]: CHEBI:15378; formula H, charge 1; SMILES [H+]
Reaction SMILES (left to right): *C(=O)N[C@@H](CO[C@@H]1O[C@H](CO)[C@@H](O[C@@H]2O[C@H](CO)[C@H](O)[C@H](O)[C@H]2O)[C@H](O)[C@H]1O)[C@H](O)/C=C/CCCCCCCCCCCCC.O=C1C=CN([C@@H]2O[C@H](COP(=O)([O-])OP(=O)([O-])O[C@H]3O[C@H](CO)[C@H](O)[C@H](O)[C@H]3O)[C@@H](O)[C@H]2O)C(=O)N1>>*C(=O)N[C@@H](CO[C@@H]1O[C@H](CO)[C@@H](O[C@@H]2O[C@H](CO)[C@H](O)[C@H](O[C@H]3O[C@H](CO)[C@H](O)[C@H](O)[C@H]3O)[C@H]2O)[C@H](O)[C@H]1O)[C@H](O)/C=C/CCCCCCCCCCCCC.O=C1C=CN([C@@H]2O[C@H](COP(=O)([O-])OP(=O)([O-])[O-])[C@@H](O)[C@H]2O)C(=O)N1.[H+]
Status: approved, chemically balanced.

Enzymes curated in Swiss-Prot (3 proteins, 3 organisms):
- Rattus norvegicus (Rat): A3galt2, Alpha-1,3-galactosyltransferase 2 (A0A4Z3; physiological direction left-to-right; experimental; PMID:10854427)
- Homo sapiens (Human): A3GALT2, Alpha-1,3-galactosyltransferase 2 (U3KPV4; physiological direction left-to-right; by similarity)
- Mus musculus (Mouse): A3galt2, Alpha-1,3-galactosyltransferase 2 (Q3V1N9; physiological direction left-to-right; by similarity)

Literature: PMID:10854427

These participants make up RHEA:42000: a beta-D-Gal-(1->4)-beta-D-Glc-(1<->1)-Cer(d18:1(4E)) + UDP-alpha-D-galactose = an isogloboside iGb3Cer (d18:1(4E)) + UDP + H(+)
Specific form of: a beta-D-galactosyl-(1->4)-beta-D-glucosyl-(1<->1)-ceramide + UDP-alpha-D-galactose = an isogloboside iGb3Cer + UDP + H(+) (RHEA:78463)
